L-seryl-AMP (cpd15564) in ModelSEED biochemistry

formula C13H20N6O9P, charge 1, mass 435.0

BiGG seramp

Formed in:
- ATP + L-Serine + 2 H+ <=> PPi + L-seryl-AMP (rxn09245)
Consumed in:
- 3 (2,3-Dihydroxybenzoyl)adenylate + 3 L-seryl-AMP <=> 6 AMP + 12 H+ + Enterobactin (rxn08420)